Illustration shows a simplified scheme of the BRAF/MEK/ERK signaling pathway
Imaging of Histiocytosis in the Era of Genomic Medicine. Hyesun Park, et al. Radiographics.  January-February 2019;39(1):95-114. PMC6357950, F2

Illustration shows a simplified scheme of the BRAF/MEK/ERK signaling pathway. Extracellular signaling from transmembranous tyrosine kinase receptor acts on NRAS, which activates BRAF, leading to signaling through MEK and ERK that regulates transcription factors involved in cell proliferation, survival, and differentiation. Activating a mutation in BRAF V600E results in activation of the MEK/ERK signaling pathway without extracellular signaling. (Source.—References and .)

Text mining of the figure suggests these Homo sapiens genes: RAF1, MAP2K3, BRAF, MAPK8, MAPK11, MAPK12, MAPK3, MAPK1, MAPK13, MAPK10, NRAS, MAPK9, MAP2K7, MAP2K5, MAP2K6, MAP2K2, MAPK14, MAP2K1, MAP2K4
